Regulated entity: DNAJC5
Type: protein
Organism: Homo sapiens
Identifier: Q9H3Z4
Protein name: DnaJ homolog subfamily C member 5

Curated causal relations that act on it:
1. PRKACA (cAMP-dependent protein kinase catalytic subunit alpha) acts, with unknown effect, on DNAJC5 by phosphorylation at Ser10 (DQRQRSLsTSGESLY).
  Evidence (PMID 18951872; Homo sapiens, neuron): Csp is phosphorylated in vivo on a single residue, ser10, and this phosphorylation regulates its cellular functions,[...]PKA Phosphorylation of full-length csp protein stimulated 14-3-3 binding, and this was abolished in a ser10-ala mutant csp, confirming the binding site as phospho-ser10